Chloroform Drug Metabolism (PW132166)

Organism: Homo sapiens
Category: Metabolic

Summary
Chloroform is a drug that is not metabolized by the human body as determined by current research and biotransformer analysis. Chloroform passes through the liver and is then excreted from the body mainly through the kidney.

Proteins
Solute carrier organic anion transporter family member 1B1 (SLCO1B1, Q9Y6L6)

Compounds and other labels in the diagram
Chloroform; Liver

References
PMID 29126136